RHEA:41680: 4-hydroxy-3-polyprenylbenzoate decarboxylase

Enzyme classification: EC 4.1.1.98, 4-hydroxy-3-polyprenylbenzoate decarboxylase
Equation: a 4-hydroxy-3-(all-trans-polyprenyl)benzoate + H(+) = a 2-(all-trans-polyprenyl)phenol + CO2
Left side:
- a 4-hydroxy-3-(all-trans-polyprenyl)benzoate: POLYMER:9514; formula C7H5O3(C5H8)n, charge (-1)(0)n; polymer of CHEBI:78396
- H(+) [hydron]: CHEBI:15378; formula H, charge 1; SMILES [H+]
Right side:
- a 2-(all-trans-polyprenyl)phenol: POLYMER:9516; formula C6H6O(C5H8)n, charge (0)(0)n; polymer of CHEBI:1269
- CO2 [carbon dioxide]: CHEBI:16526; formula CO2, charge 0; SMILES O=C=O
Status: approved, chemically balanced.
Gene Ontology function: GO:0008694 4-hydroxy-3-polyprenylbenzoate decarboxylase activity
Cross-references: KEGG R04985; MetaCyc RXN-15309
General form of 5 reaction(s):
- 4-hydroxy-3-(all-trans-octaprenyl)benzoate + H(+) = 2-all-trans-octaprenylphenol + CO2 (RHEA:27778)
- 4-hydroxy-3-(all-trans-hexaprenyl)benzoate + H(+) = 2-all-trans-hexaprenylphenol + CO2 (RHEA:44568)
- 4-hydroxy-3-(all-trans-heptaprenyl)benzoate + H(+) = 2-all-trans-heptaprenylphenol + CO2 (RHEA:44572)
- 4-hydroxy-3-(all-trans-nonaprenyl)benzoate + H(+) = 2-all-trans-nonaprenylphenol + CO2 (RHEA:44576)
- 4-hydroxy-3-(all-trans-decaprenyl)benzoate + H(+) = 2-all-trans-decaprenylphenol + CO2 (RHEA:44580)

Enzymes curated in Swiss-Prot (145 proteins, 145 organisms):
- Escherichia coli (strain K12): ubiD, 3-octaprenyl-4-hydroxybenzoate carboxy-lyase (P0AAB4; experimental; PMID:782527)
- Actinobacillus pleuropneumoniae serotype 3 (strain JL03): ubiD, 3-octaprenyl-4-hydroxybenzoate carboxy-lyase (B0BR38; by sequence model)
- Actinobacillus pleuropneumoniae serotype 5b (strain L20): ubiD, 3-octaprenyl-4-hydroxybenzoate carboxy-lyase (A3N287; by sequence model)
- Actinobacillus pleuropneumoniae serotype 7 (strain AP76): ubiD, 3-octaprenyl-4-hydroxybenzoate carboxy-lyase (B3H2C0; by sequence model)
- Aeromonas hydrophila subsp. hydrophila (strain ATCC 7966 / DSM 30187 / BCRC 13018 / CCUG 14551 / JCM 1027 / KCTC 2358 / NCIMB 9240 / NCTC 8049): ubiD, 3-octaprenyl-4-hydroxybenzoate carboxy-lyase (A0KEH3; by sequence model)
- Aeromonas salmonicida (strain A449): ubiD, 3-octaprenyl-4-hydroxybenzoate carboxy-lyase (A4STJ3; by sequence model)
- Albidiferax ferrireducens (strain ATCC BAA-621 / DSM 15236 / T118) (Rhodoferax ferrireducens): ubiD, 3-octaprenyl-4-hydroxybenzoate carboxy-lyase (Q223B1; by sequence model)
- Alcanivorax borkumensis (strain ATCC 700651 / DSM 11573 / NCIMB 13689 / SK2): ubiD, 3-octaprenyl-4-hydroxybenzoate carboxy-lyase (Q0VLN5; by sequence model)
- Alkalilimnicola ehrlichii (strain ATCC BAA-1101 / DSM 17681 / MLHE-1): ubiD, 3-octaprenyl-4-hydroxybenzoate carboxy-lyase (Q0A5L6; by sequence model)
- Alteromonas mediterranea (strain DSM 17117 / CIP 110805 / LMG 28347 / Deep ecotype): ubiD1, 3-octaprenyl-4-hydroxybenzoate carboxy-lyase (B4RY55; by sequence model)
- Aromatoleum aromaticum (strain DSM 19018 / LMG 30748 / EbN1) (Azoarcus sp. (strain EbN1)): ubiD, 3-octaprenyl-4-hydroxybenzoate carboxy-lyase (Q5P5M6; by sequence model)
- Azoarcus olearius: ubiD, 3-octaprenyl-4-hydroxybenzoate carboxy-lyase (A1KBR8; by sequence model)
- Azotobacter vinelandii (strain DJ / ATCC BAA-1303): ubiD, 3-octaprenyl-4-hydroxybenzoate carboxy-lyase (C1DJ26; by sequence model)
- Blochmanniella floridana: ubiD, 3-octaprenyl-4-hydroxybenzoate carboxy-lyase (Q7VRJ3; by sequence model)
- Blochmanniella pennsylvanica (strain BPEN): ubiD, 3-octaprenyl-4-hydroxybenzoate carboxy-lyase (Q491V9; by sequence model)
- Bordetella bronchiseptica (strain ATCC BAA-588 / NCTC 13252 / RB50) (Alcaligenes bronchisepticus): ubiD, 3-octaprenyl-4-hydroxybenzoate carboxy-lyase (Q7WML9; by sequence model)
- Bordetella parapertussis (strain 12822 / ATCC BAA-587 / NCTC 13253): ubiD, 3-octaprenyl-4-hydroxybenzoate carboxy-lyase (Q7WB52; by sequence model)
- Bordetella pertussis (strain Tohama I / ATCC BAA-589 / NCTC 13251): ubiD, 3-octaprenyl-4-hydroxybenzoate carboxy-lyase (Q7VZ72; by sequence model)
- Bordetella petrii (strain ATCC BAA-461 / DSM 12804 / CCUG 43448 / CIP 107267 / Se-1111R): ubiD, 3-octaprenyl-4-hydroxybenzoate carboxy-lyase (A9HZS2; by sequence model)
- Burkholderia lata (strain ATCC 17760 / DSM 23089 / LMG 22485 / NCIMB 9086 / R18194 / 383): ubiD, 3-octaprenyl-4-hydroxybenzoate carboxy-lyase (Q39IR6; by sequence model)
- Burkholderia mallei (strain ATCC 23344): ubiD, 3-octaprenyl-4-hydroxybenzoate carboxy-lyase (Q62HU9; by sequence model)
- Burkholderia multivorans (strain ATCC 17616 / 249): ubiD, 3-octaprenyl-4-hydroxybenzoate carboxy-lyase (A9AF28; by sequence model)
- Burkholderia orbicola (strain AU 1054): ubiD, 3-octaprenyl-4-hydroxybenzoate carboxy-lyase (Q1BYC0; by sequence model)
- Burkholderia pseudomallei (strain 1710b): ubiD, 3-octaprenyl-4-hydroxybenzoate carboxy-lyase (Q3JPM4; by sequence model)
- Burkholderia pseudomallei (strain K96243): ubiD, 3-octaprenyl-4-hydroxybenzoate carboxy-lyase (Q63RP1; by sequence model)
- Burkholderia thailandensis (strain ATCC 700388 / DSM 13276 / CCUG 48851 / CIP 106301 / E264): ubiD, 3-octaprenyl-4-hydroxybenzoate carboxy-lyase (Q2SYC8; by sequence model)
- Cellvibrio japonicus (strain Ueda107) (Pseudomonas fluorescens subsp. cellulosa): ubiD, 3-octaprenyl-4-hydroxybenzoate carboxy-lyase (B3PI23; by sequence model)
- Chromobacterium violaceum (strain ATCC 12472 / DSM 30191 / JCM 1249 / CCUG 213 / NBRC 12614 / NCIMB 9131 / NCTC 9757 / MK): ubiD, 3-octaprenyl-4-hydroxybenzoate carboxy-lyase (Q7NQN3; by sequence model)
- Chromohalobacter israelensis (strain ATCC BAA-138 / DSM 3043 / CIP 106854 / NCIMB 13768 / 1H11) (Chromohalobacter salexigens): ubiD, 3-octaprenyl-4-hydroxybenzoate carboxy-lyase (Q1R011; by sequence model)
- Citrobacter koseri (strain ATCC BAA-895 / CDC 4225-83 / SGSC4696): ubiD, 3-octaprenyl-4-hydroxybenzoate carboxy-lyase (A8ACZ0; by sequence model)
- Colwellia psychrerythraea (strain 34H / ATCC BAA-681) (Vibrio psychroerythus): ubiD, 3-octaprenyl-4-hydroxybenzoate carboxy-lyase (Q48AG8; by sequence model)
- Cronobacter sakazakii (strain ATCC BAA-894) (Enterobacter sakazakii): ubiD, 3-octaprenyl-4-hydroxybenzoate carboxy-lyase (A7MQM8; by sequence model)
- Cupriavidus metallidurans (strain ATCC 43123 / DSM 2839 / NBRC 102507 / CH34) (Ralstonia metallidurans): ubiD, 3-octaprenyl-4-hydroxybenzoate carboxy-lyase (Q1LJV5; by sequence model)
- Cupriavidus pinatubonensis (strain JMP 134 / LMG 1197) (Cupriavidus necator (strain JMP 134)): ubiD, 3-octaprenyl-4-hydroxybenzoate carboxy-lyase (Q474N8; by sequence model)
- Cupriavidus taiwanensis (strain DSM 17343 / BCRC 17206 / CCUG 44338 / CIP 107171 / LMG 19424 / R1) (Ralstonia taiwanensis (strain LMG 19424)): ubiD, 3-octaprenyl-4-hydroxybenzoate carboxy-lyase (B3R5V3; by sequence model)
- Dechloromonas aromatica (strain RCB): ubiD, 3-octaprenyl-4-hydroxybenzoate carboxy-lyase (Q47J09; by sequence model)
- Ectopseudomonas mendocina (strain ymp) (Pseudomonas mendocina): ubiD, 3-octaprenyl-4-hydroxybenzoate carboxy-lyase (A4XP18; by sequence model)
- Edwardsiella ictaluri (strain 93-146): ubiD, 3-octaprenyl-4-hydroxybenzoate carboxy-lyase (C5BCB4; by sequence model)
- Enterobacter sp. (strain 638): ubiD, 3-octaprenyl-4-hydroxybenzoate carboxy-lyase (A4WFX7; by sequence model)
- Erwinia tasmaniensis (strain DSM 17950 / CFBP 7177 / CIP 109463 / NCPPB 4357 / Et1/99): ubiD, 3-octaprenyl-4-hydroxybenzoate carboxy-lyase (B2VFE2; by sequence model)
- Escherichia coli (strain ATCC 8739 / DSM 1576 / NBRC 3972 / NCIMB 8545 / WDCM 00012 / Crooks): ubiD, 3-octaprenyl-4-hydroxybenzoate carboxy-lyase (B1IW64; by sequence model)
- Escherichia coli (strain UTI89 / UPEC): ubiD, 3-octaprenyl-4-hydroxybenzoate carboxy-lyase (Q1R469; by sequence model)
- Escherichia coli O139:H28 (strain E24377A / ETEC): ubiD, 3-octaprenyl-4-hydroxybenzoate carboxy-lyase (A7ZU48; by sequence model)
- Escherichia coli O157:H7: ubiD, 3-octaprenyl-4-hydroxybenzoate carboxy-lyase (P58194; by sequence model)
- Escherichia coli O1:K1 / APEC: ubiD, 3-octaprenyl-4-hydroxybenzoate carboxy-lyase (A1AI30; by sequence model)
- Escherichia coli O6:H1 (strain CFT073 / ATCC 700928 / UPEC): ubiD, 3-octaprenyl-4-hydroxybenzoate carboxy-lyase (P0AAB5; by sequence model)
- Escherichia coli O6:K15:H31 (strain 536 / UPEC): ubiD, 3-octaprenyl-4-hydroxybenzoate carboxy-lyase (Q0TAL3; by sequence model)
- Escherichia coli O9:H4 (strain HS): ubiD, 3-octaprenyl-4-hydroxybenzoate carboxy-lyase (A8A6U8; by sequence model)
- Glaesserella parasuis serovar 5 (strain SH0165) (Haemophilus parasuis): ubiD, 3-octaprenyl-4-hydroxybenzoate carboxy-lyase (B8F7S2; by sequence model)
- Haemophilus ducreyi (strain 35000HP / ATCC 700724): ubiD, 3-octaprenyl-4-hydroxybenzoate carboxy-lyase (Q9RPX1; by sequence model)
- Hahella chejuensis (strain KCTC 2396): ubiD, 3-octaprenyl-4-hydroxybenzoate carboxy-lyase (Q2SQ75; by sequence model)
- Halorhodospira halophila (strain DSM 244 / SL1) (Ectothiorhodospira halophila (strain DSM 244 / SL1)): ubiD, 3-octaprenyl-4-hydroxybenzoate carboxy-lyase (A1WZD4; by sequence model)
- Hamiltonella defensa subsp. Acyrthosiphon pisum (strain 5AT): ubiD, 3-octaprenyl-4-hydroxybenzoate carboxy-lyase (C4K7Y1; by sequence model)
- Herminiimonas arsenicoxydans: ubiD, 3-octaprenyl-4-hydroxybenzoate carboxy-lyase (A4G3Y4; by sequence model)
- Histophilus somni (strain 129Pt) (Haemophilus somnus): ubiD, 3-octaprenyl-4-hydroxybenzoate carboxy-lyase (Q0I278; by sequence model)
- Histophilus somni (strain 2336) (Haemophilus somnus): ubiD, 3-octaprenyl-4-hydroxybenzoate carboxy-lyase (B0USL2; by sequence model)
- Idiomarina loihiensis (strain ATCC BAA-735 / DSM 15497 / L2-TR): ubiD, 3-octaprenyl-4-hydroxybenzoate carboxy-lyase (Q5QYG1; by sequence model)
- Janthinobacterium sp. (strain Marseille) (Minibacterium massiliensis): ubiD, 3-octaprenyl-4-hydroxybenzoate carboxy-lyase (A6T0H8; by sequence model)
- Klebsiella pneumoniae subsp. pneumoniae (strain ATCC 700721 / MGH 78578): ubiD, 3-octaprenyl-4-hydroxybenzoate carboxy-lyase (A6TGM1; by sequence model)
- Klebsiella variicola (strain 342) (Klebsiella pneumoniae): ubiD, 3-octaprenyl-4-hydroxybenzoate carboxy-lyase (B5XYH3; by sequence model)
- Laribacter hongkongensis (strain HLHK9): ubiD, 3-octaprenyl-4-hydroxybenzoate carboxy-lyase (C1DCP3; by sequence model)
- Legionella pneumophila (strain Corby): ubiD, 3-octaprenyl-4-hydroxybenzoate carboxy-lyase (A5IIC6; by sequence model)
- Legionella pneumophila (strain Lens): ubiD, 3-octaprenyl-4-hydroxybenzoate carboxy-lyase (Q5WSL6; by sequence model)
- Legionella pneumophila (strain Paris): ubiD, 3-octaprenyl-4-hydroxybenzoate carboxy-lyase (Q5X0U5; by sequence model)
- Legionella pneumophila subsp. pneumophila (strain Philadelphia 1 / ATCC 33152 / DSM 7513): ubiD, 3-octaprenyl-4-hydroxybenzoate carboxy-lyase (Q5ZRE9; by sequence model)
- Marinobacter nauticus (strain ATCC 700491 / DSM 11845 / VT8) (Marinobacter aquaeolei): ubiD, 3-octaprenyl-4-hydroxybenzoate carboxy-lyase (A1TXW4; by sequence model)
- Methylococcus capsulatus (strain ATCC 33009 / NCIMB 11132 / Bath): ubiD, 3-octaprenyl-4-hydroxybenzoate carboxy-lyase (Q602K0; by sequence model)
- Neisseria gonorrhoeae (strain ATCC 700825 / FA 1090): ubiD, 3-octaprenyl-4-hydroxybenzoate carboxy-lyase (Q5F742; by sequence model)
- Neisseria gonorrhoeae (strain NCCP11945): ubiD, 3-octaprenyl-4-hydroxybenzoate carboxy-lyase (B4RN63; by sequence model)
- Neisseria meningitidis serogroup A / serotype 4A (strain DSM 15465 / Z2491): ubiD, 3-octaprenyl-4-hydroxybenzoate carboxy-lyase (Q9JT68; by sequence model)
- Neisseria meningitidis serogroup B (strain ATCC BAA-335 / MC58): ubiD, 3-octaprenyl-4-hydroxybenzoate carboxy-lyase (Q9JY86; by sequence model)
- Neisseria meningitidis serogroup C / serotype 2a (strain ATCC 700532 / DSM 15464 / FAM18): ubiD, 3-octaprenyl-4-hydroxybenzoate carboxy-lyase (A1KVA2; by sequence model)
- Nitrosococcus oceani (strain ATCC 19707 / BCRC 17464 / JCM 30415 / NCIMB 11848 / C-107): ubiD, 3-octaprenyl-4-hydroxybenzoate carboxy-lyase (Q3JEK5; by sequence model)
- Nitrosomonas europaea (strain ATCC 19718 / CIP 103999 / KCTC 2705 / NBRC 14298): ubiD, 3-octaprenyl-4-hydroxybenzoate carboxy-lyase (Q82TP1; by sequence model)
- Nitrosomonas eutropha (strain DSM 101675 / C91 / Nm57): ubiD, 3-octaprenyl-4-hydroxybenzoate carboxy-lyase (Q0AH00; by sequence model)
- Nitrosospira multiformis (strain ATCC 25196 / NCIMB 11849 / C 71): ubiD, 3-octaprenyl-4-hydroxybenzoate carboxy-lyase (Q2Y5S4; by sequence model)
- Paraburkholderia phytofirmans (strain DSM 17436 / LMG 22146 / PsJN) (Burkholderia phytofirmans): ubiD, 3-octaprenyl-4-hydroxybenzoate carboxy-lyase (B2T6D4; by sequence model)
- Paraburkholderia xenovorans (strain LB400): ubiD, 3-octaprenyl-4-hydroxybenzoate carboxy-lyase (Q13V32; by sequence model)
- Pasteurella multocida (strain Pm70): ubiD, 3-octaprenyl-4-hydroxybenzoate carboxy-lyase (Q9CP43; by sequence model)
- Pectobacterium atrosepticum (strain SCRI 1043 / ATCC BAA-672) (Erwinia carotovora subsp. atroseptica): ubiD, 3-octaprenyl-4-hydroxybenzoate carboxy-lyase (Q6DAP8; by sequence model)
- Photorhabdus laumondii subsp. laumondii (strain DSM 15139 / CIP 105565 / TT01) (Photorhabdus luminescens subsp. laumondii): ubiD, 3-octaprenyl-4-hydroxybenzoate carboxy-lyase (Q7MZ89; by sequence model)
- Proteus mirabilis (strain HI4320): ubiD, 3-octaprenyl-4-hydroxybenzoate carboxy-lyase (B4EWD9; by sequence model)
- Pseudoalteromonas translucida (strain TAC 125): ubiD, 3-octaprenyl-4-hydroxybenzoate carboxy-lyase (Q3IDJ8; by sequence model)
- Pseudomonas aeruginosa (strain ATCC 15692 / DSM 22644 / CIP 104116 / JCM 14847 / LMG 12228 / 1C / PRS 101 / PAO1): ubiD, 3-octaprenyl-4-hydroxybenzoate carboxy-lyase (Q9HTV3; by sequence model)
- Pseudomonas aeruginosa (strain LESB58): ubiD, 3-octaprenyl-4-hydroxybenzoate carboxy-lyase (B7V5C7; by sequence model)
- Pseudomonas aeruginosa (strain UCBPP-PA14): ubiD, 3-octaprenyl-4-hydroxybenzoate carboxy-lyase (Q02EC7; by sequence model)
- Pseudomonas entomophila (strain DSM 28517 / CCUG 61470 / CECT 7985 / L48): ubiD, 3-octaprenyl-4-hydroxybenzoate carboxy-lyase (Q1I337; by sequence model)
- Pseudomonas fluorescens (strain ATCC BAA-477 / NRRL B-23932 / Pf-5): ubiD, 3-octaprenyl-4-hydroxybenzoate carboxy-lyase (Q4K3Z5; by sequence model)
- Pseudomonas fluorescens (strain Pf0-1): ubiD, 3-octaprenyl-4-hydroxybenzoate carboxy-lyase (Q3K4W3; by sequence model)
- Pseudomonas fluorescens (strain SBW25): ubiD, 3-octaprenyl-4-hydroxybenzoate carboxy-lyase (C3K3Y8; by sequence model)
- Pseudomonas paraeruginosa (strain DSM 24068 / PA7) (Pseudomonas aeruginosa (strain PA7)): ubiD, 3-octaprenyl-4-hydroxybenzoate carboxy-lyase (A6VE11; by sequence model)
- Pseudomonas putida (strain ATCC 47054 / DSM 6125 / CFBP 8728 / NCIMB 11950 / KT2440): ubiD, 3-octaprenyl-4-hydroxybenzoate carboxy-lyase (Q88CG8; by sequence model)
- Pseudomonas putida (strain ATCC 700007 / DSM 6899 / JCM 31910 / BCRC 17059 / LMG 24140 / F1): ubiD, 3-octaprenyl-4-hydroxybenzoate carboxy-lyase (A5WAT0; by sequence model)
- Pseudomonas putida (strain GB-1): ubiD, 3-octaprenyl-4-hydroxybenzoate carboxy-lyase (B0KP99; by sequence model)
- Pseudomonas putida (strain W619): ubiD, 3-octaprenyl-4-hydroxybenzoate carboxy-lyase (B1JFC8; by sequence model)
- Pseudomonas savastanoi pv. phaseolicola (strain 1448A / Race 6) (Pseudomonas syringae pv. phaseolicola (strain 1448A / Race 6)): ubiD, 3-octaprenyl-4-hydroxybenzoate carboxy-lyase (Q48PS5; by sequence model)
- Pseudomonas syringae pv. syringae (strain B728a): ubiD, 3-octaprenyl-4-hydroxybenzoate carboxy-lyase (Q4ZZP7; by sequence model)
- Pseudomonas syringae pv. tomato (strain ATCC BAA-871 / DC3000): ubiD, 3-octaprenyl-4-hydroxybenzoate carboxy-lyase (Q87UQ5; by sequence model)
- Psychromonas ingrahamii (strain DSM 17664 / CCUG 51855 / 37): ubiD, 3-octaprenyl-4-hydroxybenzoate carboxy-lyase (A1SZG1; by sequence model)
- Ralstonia nicotianae (strain ATCC BAA-1114 / GMI1000) (Ralstonia solanacearum): ubiD, 3-octaprenyl-4-hydroxybenzoate carboxy-lyase (Q8Y1I2; by sequence model)
- Ralstonia pickettii (strain 12J): ubiD, 3-octaprenyl-4-hydroxybenzoate carboxy-lyase (B2U7E6; by sequence model)
- Saccharophagus degradans (strain 2-40 / ATCC 43961 / DSM 17024): ubiD, 3-octaprenyl-4-hydroxybenzoate carboxy-lyase (Q21EG7; by sequence model)
- Salmonella arizonae (strain ATCC BAA-731 / CDC346-86 / RSK2980): ubiD, 3-octaprenyl-4-hydroxybenzoate carboxy-lyase (A9MIX5; by sequence model)
- Salmonella choleraesuis (strain SC-B67): ubiD, 3-octaprenyl-4-hydroxybenzoate carboxy-lyase (Q57HN0; by sequence model)
- Salmonella paratyphi A (strain ATCC 9150 / SARB42): ubiD, 3-octaprenyl-4-hydroxybenzoate carboxy-lyase (Q5PKQ5; by sequence model)
- Salmonella paratyphi B (strain ATCC BAA-1250 / SPB7): ubiD, 3-octaprenyl-4-hydroxybenzoate carboxy-lyase (A9MYA6; by sequence model)
- Salmonella typhi: ubiD, 3-octaprenyl-4-hydroxybenzoate carboxy-lyase (Q8Z3C3; by sequence model)
- Salmonella typhimurium (strain LT2 / SGSC1412 / ATCC 700720): ubiD, 3-octaprenyl-4-hydroxybenzoate carboxy-lyase (Q9L6M0; by sequence model)
- Shewanella amazonensis (strain ATCC BAA-1098 / SB2B): ubiD, 3-octaprenyl-4-hydroxybenzoate carboxy-lyase (A1S2N0; by sequence model)
- Shewanella baltica (strain OS155 / ATCC BAA-1091): ubiD, 3-octaprenyl-4-hydroxybenzoate carboxy-lyase (A3CZT2; by sequence model)
- Shewanella baltica (strain OS185): ubiD, 3-octaprenyl-4-hydroxybenzoate carboxy-lyase (A6WT44; by sequence model)
- Shewanella baltica (strain OS195): ubiD, 3-octaprenyl-4-hydroxybenzoate carboxy-lyase (A9L4M9; by sequence model)
- Shewanella baltica (strain OS223): ubiD, 3-octaprenyl-4-hydroxybenzoate carboxy-lyase (B8E5Z9; by sequence model)
- Shewanella denitrificans (strain OS217 / ATCC BAA-1090 / DSM 15013): ubiD, 3-octaprenyl-4-hydroxybenzoate carboxy-lyase (Q12JN9; by sequence model)
- Shewanella frigidimarina (strain NCIMB 400): ubiD, 3-octaprenyl-4-hydroxybenzoate carboxy-lyase (Q07XN9; by sequence model)
- Shewanella halifaxensis (strain HAW-EB4): ubiD, 3-octaprenyl-4-hydroxybenzoate carboxy-lyase (B0TS25; by sequence model)
- Shewanella loihica (strain ATCC BAA-1088 / PV-4): ubiD, 3-octaprenyl-4-hydroxybenzoate carboxy-lyase (A3Q9T4; by sequence model)
- Shewanella oneidensis (strain ATCC 700550 / JCM 31522 / CIP 106686 / LMG 19005 / NCIMB 14063 / MR-1): ubiD, 3-octaprenyl-4-hydroxybenzoate carboxy-lyase (Q8EJG1; by sequence model)
- Shewanella pealeana (strain ATCC 700345 / ANG-SQ1): ubiD, 3-octaprenyl-4-hydroxybenzoate carboxy-lyase (A8GZW2; by sequence model)
- Shewanella piezotolerans (strain WP3 / JCM 13877): ubiD, 3-octaprenyl-4-hydroxybenzoate carboxy-lyase (B8CTN5; by sequence model)
- Shewanella putrefaciens (strain CN-32 / ATCC BAA-453): ubiD, 3-octaprenyl-4-hydroxybenzoate carboxy-lyase (A4YAT1; by sequence model)
- Shewanella sediminis (strain HAW-EB3): ubiD, 3-octaprenyl-4-hydroxybenzoate carboxy-lyase (A8FQJ5; by sequence model)
- Shewanella sp. (strain ANA-3): ubiD, 3-octaprenyl-4-hydroxybenzoate carboxy-lyase (A0KSH7; by sequence model)
- Shewanella sp. (strain MR-4): ubiD, 3-octaprenyl-4-hydroxybenzoate carboxy-lyase (Q0HMY1; by sequence model)
- Shewanella sp. (strain MR-7): ubiD, 3-octaprenyl-4-hydroxybenzoate carboxy-lyase (Q0HQV0; by sequence model)
- Shewanella sp. (strain W3-18-1): ubiD, 3-octaprenyl-4-hydroxybenzoate carboxy-lyase (A1RFJ5; by sequence model)
- Shewanella woodyi (strain ATCC 51908 / MS32): ubiD, 3-octaprenyl-4-hydroxybenzoate carboxy-lyase (B1KK65; by sequence model)
- Shigella boydii serotype 4 (strain Sb227): ubiD, 3-octaprenyl-4-hydroxybenzoate carboxy-lyase (Q31UE5; by sequence model)
- Shigella dysenteriae serotype 1 (strain Sd197): ubiD, 3-octaprenyl-4-hydroxybenzoate carboxy-lyase (Q32A18; by sequence model)
- Shigella flexneri: ubiD, 3-octaprenyl-4-hydroxybenzoate carboxy-lyase (Q83PG4; by sequence model)
- Shigella flexneri serotype 5b (strain 8401): ubiD, 3-octaprenyl-4-hydroxybenzoate carboxy-lyase (Q0SZ33; by sequence model)
- Shigella sonnei (strain Ss046): ubiD, 3-octaprenyl-4-hydroxybenzoate carboxy-lyase (Q3YVC4; by sequence model)
- Sodalis glossinidius (strain morsitans): ubiD, 3-octaprenyl-4-hydroxybenzoate carboxy-lyase (Q2NWT4; by sequence model)
- Stutzerimonas stutzeri (strain A1501) (Pseudomonas stutzeri): ubiD, 3-octaprenyl-4-hydroxybenzoate carboxy-lyase (A4VGZ9; by sequence model)
- Thioalkalivibrio sulfidiphilus (strain HL-EbGR7): ubiD, 3-octaprenyl-4-hydroxybenzoate carboxy-lyase (B8GSS8; by sequence model)
- Thiobacillus denitrificans (strain ATCC 25259 / T1): ubiD, 3-octaprenyl-4-hydroxybenzoate carboxy-lyase (Q3SMI8; by sequence model)
- Tolumonas auensis (strain DSM 9187 / NBRC 110442 / TA 4): ubiD, 3-octaprenyl-4-hydroxybenzoate carboxy-lyase (C4LD33; by sequence model)
- Wigglesworthia glossinidia brevipalpis: ubiD, 3-octaprenyl-4-hydroxybenzoate carboxy-lyase (Q8D380; by sequence model)
- Yersinia enterocolitica serotype O:8 / biotype 1B (strain NCTC 13174 / 8081): ubiD, 3-octaprenyl-4-hydroxybenzoate carboxy-lyase (A1JIG1; by sequence model)
- Yersinia pestis: ubiD, 3-octaprenyl-4-hydroxybenzoate carboxy-lyase (Q0WAP0; by sequence model)
- Yersinia pestis bv. Antiqua (strain Angola): ubiD, 3-octaprenyl-4-hydroxybenzoate carboxy-lyase (A9R751; by sequence model)
- Yersinia pestis bv. Antiqua (strain Antiqua): ubiD, 3-octaprenyl-4-hydroxybenzoate carboxy-lyase (Q1C2C1; by sequence model)
- Yersinia pestis bv. Antiqua (strain Nepal516): ubiD, 3-octaprenyl-4-hydroxybenzoate carboxy-lyase (Q1CNA2; by sequence model)
- Yersinia pseudotuberculosis serotype I (strain IP32953): ubiD, 3-octaprenyl-4-hydroxybenzoate carboxy-lyase (Q66FS1; by sequence model)
- Yersinia pseudotuberculosis serotype O:1b (strain IP 31758): ubiD, 3-octaprenyl-4-hydroxybenzoate carboxy-lyase (A7FDE9; by sequence model)

Literature: PMID:24337576, PMID:17889824, PMID:26083754, PMID:782527, PMID:25647642
